Curated chemical-gene interactions, Comparative Toxicogenomics Database
Organism: Mus musculus

The compound results in decreased activity of protein:
- Ces1c, Ces1e, Ces1f, Ces1g, Ces2a (PMID 24597639)

Compound: triparacresyl phosphate (MeSH C421642)
